Ceruletide
Canis lupus familiaris, Comparative Toxicogenomics Database, MeSH D002108

Interactions in context:
- [Ceruletide co-treated with SCT protein] results in increased abundance of Bicarbonates (PMID 3562434)
